MNXR187937: reaction in the MetaNetX namespace

Reaction: diphosphate (MNXM11) + AMP (MNXM728294) + ACP (MNXM740696) + a dihydroxyphenyl-5-methyloxazoline-[VibF] (MNXM8547) + H2O (WATER) = L-threonine (MNXM142) + O-[S-2,3-dihydroxybenzoylpantetheine-4'-phosphoryl]-L-serine residue (MNXM163537) + ATP (MNXM3) + a VibF non-ribosomal peptide synthetase (MNXM9233)
Not balanced or not checked.

The same reaction in each source database:
- ModelSEED rxn48333: ATP + L-Threonine + 2,3-dihydroxybenzoate-VibB + VibF = H2O + PPi + AMP + H+ + ACP + dihydroxyphenyl-5-methyloxazoline-VibF
